aminopropylcadaverine biosynthesis

Organism: Escherichia coli K-12 MG1655
Source: EcoCyc 27.1

Identifier: PWY0-1303
Pathway class: Amines and Polyamines Biosynthesis
Part of: superpathway of polyamine biosynthesis I
Linked pathways: L-lysine -> L-lysine biosynthesis I -> transport of L-lysine -> lysine:H+ symporter
Evidence: experimental
References: PMID 4550506, 3514574, 14982633

Summary:
Polyamines are important for cell growth and are believed to be involved in many processes including DNA, RNA, and protein synthesis, as well as membrane integrity and resistance to stress, to name a few. Cadaverine and aminopropylcadaverine are alternative polyamines that can at least partially substitute for purtrescine and spermidine, the primary polyamines found in E. coli. Lysine is decarboxylated to form cadaverine which is then converted to aminopropylcadaverine by the aminopropyltransferase, SpeE.

Steps:
1. S-adenosyl-L-methionine + H+ => CO2 + S-adenosyl 3-(methylthio)propylamine (EC 4.1.1.50; SAMDECARB-RXN)
   enzyme: S-adenosylmethionine decarboxylase, encoded by speD (b0120); cofactors: a pyruvoyl cofactor, Mg2+; activated by Mn2+, Ca2+, Fe2+, Al3+, Co2+, Fe3+, Li+; inhibited by S-adenosyl 3-(methylthio)propylamine (competitive), ethylglyoxalbis(guanylhydrazone) (competitive), 5'-(aminoiminomethyl)amino-5'-deoxyadenosine, 9-[6(S),9-diamino-5,6,7,8,9-pentadeoxy-β-D-ribo-nonafuranosyl]-9H-purin-6-amine, 9-[6(RS)-8-diamino-5,6,7,8-tetradeoxy-β-D-ribo-octofuranosyl]-9H-purin-6-amine, methylglyoxalbis(guanylhydrazone) (competitive), Zn2+, phenylhydrazine, spermidine, 5'-(dimethylsulfonio)-5'-deoxyadenosine (competitive), 5'-[(3-aminopropyl)-amino]-5'-deoxyadenosine, cyanoborohydride, borohydride, 5'-[(3-aminopropyl)methylamino]-5'-deoxyadenosine, 9-[6(RS)-C-carboxamido-5,6,7-trideoxy-β-D-ribo-octofuranosyl]-9H-purin-6-amine, S-adenosyl 3-(methylthio)propylamine, 5'-(dimethylsulfonio)-5'-deoxyadenosine, ethylglyoxalbis(guanylhydrazone), 5'-amino-5'-deoxyadenosine; Km S-adenosyl-L-methionine 200 µM, S-adenosyl-L-methionine 60 µM; kcat S-adenosyl-L-methionine 3.83333 /s; evidence: experimental, PMID 348695, 6749853, 3091070, 3322380, 3290196, 17567041. Note: The enzyme was activated by cations of varying charge and ionic radius. In addition to those listed here, the divalent ions of the lanthanides terbium, europium and gadolinium were also activators. Na+, K+, Cu2+ and Ni2+ were not activators and Zn2+ was a potent inhibitor [PMID 17567041].  A number of nucleosides related to S-adenosylmethionine were tested as potential aminopropyltransferase inhibitors of both the E. coli and rat prostate adenosylmethionine decarboxylases. Differences were found between the bacterial and mammalian enzymes. The most potent inhibitor was 5'-(dimethylsulfonio)-5'-deoxyadenosine (dimethyl(5'-adenosyl)sulfonium) for both enzymes. 5'-amino-5'-deoxyadenosine showed only 2% inhibition of the E. coli enzyme at 1 mM [PMID 3091070].  The E. coli enzyme was first purified from E. coli W [PMID 4909563, 7009611]; some inhibitor studies were done with enzyme from E. coli B [PMID 6351843].
2. H+ + L-lysine => CO2 + cadaverine (EC 4.1.1.18; LYSDECARBOX-RXN)
   enzyme: lysine decarboxylase, encoded by ldcC (b0186); cofactors: pyridoxal 5'-phosphate; inhibited by ppGpp, pppGpp, putrescine, spermidine; evidence: experimental, PMID 6767710, 6349639, 9339543, 9226257, 9534244, 21957966
   enzyme: lysine decarboxylase, encoded by cadA (b4131); cofactors: pyridoxal 5'-phosphate; inhibited by ppGpp, 6-aminohexanoate (competitive); Km L-lysine 420 µM, L-lysine 2000 µM; kcat L-lysine 30 /s; evidence: experimental, PMID 17209032, 6767710, 16301313, 21494223, 21278708, 21957966. Note: The enzyme was first studied in E. coli B [PMID 13208257, 13218704, 6353151, 4908533, 4590109, 4204273]. Data reported in [PMID 3887985] was obtained using the E. coli MRE600 strain (which is not a K-12 strain).
3. cadaverine + S-adenosyl 3-(methylthio)propylamine => H+ + aminopropylcadaverine + S-methyl-5'-thioadenosine (EC 2.5.1; RXN0-5217)
   enzyme: aminopropylcadaverine synthase, encoded by speE (b0121); evidence: experimental, PMID 4572733. Note: The enzyme from E. coli W was shown to use cadaverine as a substrate, but at a reduced rate relative to putrescine [PMID 4572733].
   follows step 1

Genes (4): speD, ldcC, cadA, speE
